Left side:
- 1-hexadecanoyl-2-octadecanoyl-sn-glycero-3-phosphocholine: CHEBI:73000; formula C42H84NO8P, charge 0; SMILES CCCCCCCCCCCCCCCCCC(=O)O[C@H](COC(=O)CCCCCCCCCCCCCCC)COP(=O)([O-])OCC[N+](C)(C)C
- H2O [water]: CHEBI:15377; formula H2O, charge 0; SMILES O
Right side:
- 2-octadecanoyl-sn-glycero-3-phosphocholine [2-stearoyl-sn-glycero-3-phosphocholine]: CHEBI:76076; formula C26H54NO7P, charge 0; SMILES CCCCCCCCCCCCCCCCCC(=O)O[C@H](CO)COP(=O)([O-])OCC[N+](C)(C)C
- hexadecanoate: CHEBI:7896; formula C16H31O2, charge -1; SMILES CCCCCCCCCCCCCCCC(=O)[O-]
- H(+) [hydron]: CHEBI:15378; formula H, charge 1; SMILES [H+]
Reaction SMILES (left to right): [H][C@@](COC(=O)CCCCCCCCCCCCCCC)(COP(=O)([O-])OCC[N+](C)(C)C)OC(=O)CCCCCCCCCCCCCCCCC.[H]O[H]>>CCCCCCCCCCCCCCCCCC(=O)O[C@H](CO)COP(=O)([O-])OCC[N+](C)(C)C.CCCCCCCCCCCCCCCC(=O)[O-].[H+]
Status: approved, chemically balanced.

Enzymes curated in Swiss-Prot (4 proteins, 4 organisms):
- Homo sapiens (Human): PLAAT3, Phospholipase A and acyltransferase 3 (P53816; physiological direction left-to-right; experimental; PMID:22923616)
- Mus musculus (Mouse): Plaat3, Phospholipase A and acyltransferase 3 (Q8R3U1; physiological direction left-to-right; by similarity)
- Pongo abelii (Sumatran orangutan) (Pongo pygmaeus abelii): PLAAT3, Phospholipase A and acyltransferase 3 (Q5R611; physiological direction left-to-right; by similarity)
- Rattus norvegicus (Rat): Plaat3, Phospholipase A and acyltransferase 3 (P53817; physiological direction left-to-right; by similarity)

Literature: PMID:22923616

These participants make up RHEA:56436: 1-hexadecanoyl-2-octadecanoyl-sn-glycero-3-phosphocholine + H2O = 2-octadecanoyl-sn-glycero-3-phosphocholine + hexadecanoate + H(+)
